Ortholog: MYG1 exonuclease
KEGG ortholog K25877
Symbol: MYG1
EC: 3.1.-.-

## Functional classification
KEGG Orthology (KO) > Brite Hierarchies > Protein families: genetic information processing > Mitochondrial biogenesis
Mitochondrial biogenesis > Mitochondrial DNA transcription, translation, and replication factors > Mitochondrial transcription and translation factors > Other mitochondrial DNA transcription and translation factors

## Genes in model organisms
Homo sapiens (human): MYG1
Mus musculus (house mouse): Myg1
Drosophila melanogaster (fruit fly): CG11980
Caenorhabditis elegans (nematode): C27H6.8
Saccharomyces cerevisiae (budding yeast): MYG1
Arabidopsis thaliana (thale cress): AT5G41970
Rattus norvegicus (rat): Myg1
Danio rerio (zebrafish): myg1
Schizosaccharomyces pombe (fission yeast): SPOM_SPAC694.04C
Oryza sativa japonica (Japanese rice): 4330356

## Cross-references
COG: COG4286

## References
Grover R et al. Myg1 exonuclease couples the nuclear and mitochondrial translational programs through RNA processing. Nucleic Acids Res 47:5852-5866 (2019) PMID:31081026
